Possible Homo sapiens genes, matched automatically to the figure's text: EIF2A, CASP12, ENDOG, ATF4, DIABLO, BCL2, CASP9, XIAP, CASP3

Caption: 1. Induction of cell stress (red arrows): Imiquimod enters the cell and disrupts oxidative phosphorylation at the mitochondria via a TLR7-independent mechanism. ROS is produced and shuttles between the ER and mitochondria to disrupt cellular homeostasis and activate the UPR. Ca2+ is depleted from the ER upon activation of ER stress, and is taken up by the mitochondria where it further disrupts oxidative phosphorylation in a stress-induced cycle. 2. Attenuation of protein translation and cell cycle arrest (orange arrows): PERK is activated by the UPR and phosphorylates EIF2a, resulting in attenuation of regular protein translation and suppression of oncogenic pathways. EIF2a induces cell cycle arrest through preferential translation of cyclin inhibitors such as p21CIP1. 3. Activation of autophagy (green arrows): PERK stimulates the expression of genes required for stress responses via ATF4, including autophagic genes. IRE1 is activated via the UPR and stimulates JNK via ASK1. Increased cytoplasmic Ca2+ activates m-calpain, which further stimulates JNK activity via ASK1. JNK phosphorylates BCL2, resulting in its dissociation from beclin-1, and allowing beclin-1 to induce autophagy. 4. Inhibition of apoptosis (blue arrows): Activation of autophagy inhibits apoptosis, in part through the release of BCL2. BCL2 inhibits the XIAP inhibitor DIABLO and cytochrome C release. DFTD cells survive in this state for up to 72 h. 5. Activation of apoptosis (purple arrows): Prolonged cell stress induces the expression of pro-apoptotic CHOP via the PERK-ATF4 axis. JNK activates pro-apoptotic members of the BCL2 family such as BIM. CHOP, JNK and BIM cooperated to inhibit anti-apoptotic molecules including BCL2. Inhibition of BCL2 activates DIABLO, which inhibits anti-apoptotic XIAP. Cytochrome C is released from the mitochondria, and stimulates the caspase cascade. M-calpain supports the activation of this pathway through cleavage of caspase 12. ENDOG is also released from the mitochondria in response to prolonged oxidative stress and promotes DNA degradation in a caspase-independent manner. DFTD cells undergo apoptosis.
Paper: Transcriptome and proteome profiling reveals stress-induced expression signatures of imiquimod-treated Tasmanian devil facial tumor disease (DFTD) cells. Amanda L. Patchett, et al. Oncotarget. 2018 Mar 23;9(22):15895-15914. PMC5882306, F7
Pathway figure: Transcriptome and proteome profiling reveals stress-induced expression signatures of imiquimod-treated Tasmanian devil facial tumor disease (DFTD) cells
